Reaction: NAD+ + Isobutanol <-> NADH + H+ + 2-Methylpropanal (SABIO-RK)
MetaNetX Reaction: MNXR95718
MetaCyc Reaction: RXN-7657

Homo sapiens: alcohol dehydrogenase (EC 1.1.1.1), ADH1B (P00325). Source: Purification and steady-state kinetic characterization of human liver beta 3 beta 3 alcohol dehydrogenase (PMID 2819035).
  Isobutanol + NAD+ => H+ + NADH + 2-Methylpropanal; tissue liver
  NAD+ + Isobutanol => 2-Methylpropanal + H+ + NADH; tissue liver
  NAD+ + Isobutanol => 2-Methylpropanal + NADH + H+; tissue liver
Lactococcus lactis: alcohol dehydrogenase (NADP+) (EC 1.1.1.2). Source: Engineered ketol-acid reductoisomerase and alcohol dehydrogenase enable anaerobic 2-methylpropan-1-ol production at theoretical yield in Escherichia coli (PMID 21515217).
  H+ + 2-Methylpropanal + NADH => NAD+ + Isobutanol; rate law Michaelis-Menten; recombinant; pH 7; kcat 30 s^-1, Km(2-Methylpropanal) 0.0117 M, concentration(NADH) 0.0002 M, kcat/Km(2-Methylpropanal) 2800 M^-1 s^-1, concentration(2-Methylpropanal) 0.01 M
  2-Methylpropanal + NADH + H+ => NAD+ + Isobutanol; concentration(NADH) 0.0002 M, kcat/Km(2-Methylpropanal) 2.1e+04 M^-1 s^-1, concentration(2-Methylpropanal) 0.01 M, kcat 60 s^-1, Km(2-Methylpropanal) 0.0027 M
  2-Methylpropanal + NADH + H+ => Isobutanol + NAD+; Km(2-Methylpropanal) 0.0039 M, kcat/Km(2-Methylpropanal) 2e+04 M^-1 s^-1, kcat 80 s^-1, concentration(2-Methylpropanal) 0.01 M, concentration(NADH) 0.0002 M
  NADH + H+ + 2-Methylpropanal => Isobutanol + NAD+; Km(2-Methylpropanal) 0.0017 M, kcat 140 s^-1, kcat/Km(2-Methylpropanal) 8.2e+04 M^-1 s^-1, concentration(2-Methylpropanal) 0.01 M, concentration(NADH) 0.0002 M
Macaca mulatta: alcohol dehydrogenase (EC 1.1.1.1), ADH1A (P28469). Source: Alpha-isoenzyme of alcohol dehydrogenase from monkey liver. Cloning, expression, mechanism, coenzyme, and substrate specificity (PMID 1618764).
  Isobutanol + NAD+ => H+ + NADH + 2-Methylpropanal; tissue liver; rate law Random Bi Bi; recombinant; pH 7.3, 30 °C; concentration(NAD+) 0.002 M, Km(Isobutanol) 0.0012 M, kcat 0.62 s^-1, concentration(Isobutanol) 0.0001 to 0.001 M